Ectoine biosynthesis in Bordetella petrii (strain ATCC BAA-461 / DSM 12804 / CCUG 43448 / CIP 107267 / Se-1111R)

Class: Amine and polyamine biosynthesis

Sub-pathway: L-ectoine from L-aspartate 4-semialdehyde
Step 3 of 3: L-ectoine synthase, gene ectC (Bpet1983), UniProt A9IJZ8, EC 4.2.1.108
  (2S)-4-acetamido-2-aminobutanoate = L-ectoine + H2O [RHEA:17281]
  Function: Catalyzes the circularization of gamma-N-acetyl-alpha,gamma-diaminobutyric acid (ADABA) to ectoine (1,4,5,6-tetrahydro-2-methyl-4-pyrimidine carboxylic acid), which is an excellent osmoprotectant.
  Evidence for the pathway: by sequence model
